Organism: Homo sapiens

Complexes listed under this subunit:
- [this subunit] x2 [PDB; PDB:9dtg]

Subunit: KBTBD4